One subsystem of Casini2022 - genome scale metabolic model (iMTD22IC) of Methanothermobacter thermautotrophicus Delta H (BioModels MODEL2211290001), a genome-scale metabolic model of Methanothermobacter thermautotrophicus str. Delta H: 4 reactions and 6 genes.

reaction | equation | compartment | EC | gene rule | PMID
Phenylacetate-CoA ligase | ATP + Coenzyme A, CoA-SH + Phenylacetic acid, phenylacetate (cytosol) => AMP + Phenylacetyl-CoA, Phenylacetyl coenzyme A + Diphosphate + 2 Intracellular proton, H+_c | cytosol | 6.2.1.30 | ISG35_08890 or ISG35_00720 | -
PDT: Prephenate dehydratase | Intracellular proton, H+_c + Prephenate => carbon dioxide + water + Phenylpyruvate | cytosol | 4.2.1.51 | ISG35_05810 | -
Phenylalanine transaminase | L-Glutamate + Phenylpyruvate <=> 2-Oxoglutarate + L-Phenylalanine | cytosol | 2.6.1.58 | ISG35_09085 | -
IorAB: Indolepyruvate oxidoreductase (phenypyruvate) | Coenzyme A, CoA-SH + Phenylpyruvate + oxidized ferredoxin <=> carbon dioxide + Intracellular proton, H+_c + Phenylacetyl-CoA, Phenylacetyl coenzyme A + reduced ferredoxin | cytosol | - | ISG35_08875 and ISG35_08880 | -

Subsystem: Amino Acids (Phenylalanine)